Organism: Homo sapiens
Location: Membrane; Multi-pass membrane protein
General function: Involved in defense response
Specific function: Likely involved in the mobilization of calcium as a result of the TCR/CD3 complex interaction. Binds to cyclophilin B

## Associated metabolites
Calcium

## References
PMID 7522304

Protein: Calcium signal-modulating cyclophilin ligand (gene CAMLG, UniProt P49069, HMDBP07538, locus 5q23); also called CAML